Pathway figure: Proposed mechanisms selective for HDM (adsorbate pathway on the KH surface) or HDE (free‐radical pathway)
Paper: Selective Hydrodemethylation of Methylalkylbenzenes on Potassium Hydride. Puyang Tian, et al. Angew Chem Int Ed Engl. 2025 Dec 24;65(6). PMC12865151, S2

Caption: Proposed mechanisms selective for HDM (adsorbate pathway on the KH surface) or HDE (free‐radical pathway). Atomic hydrogen to initiate the free‐radical pathway may be generated by healing a hydrogen vacancy on the KH surface with H2
